Heterolactic fermentation in Lacticaseibacillus casei BL23
Subsystem of Koduru2022 - Lactobacillus casei BL23 (BioModels MODEL2210190002), a genome-scale metabolic model of Lacticaseibacillus casei BL23. It holds 12 reactions and 14 genes.

reaction | equation | compartment | EC | gene rule | PMID
acetate kinase | Acetate + ATP <=> Acetyl phosphate + ADP | cytoplasm | 2.7.2.1 | COBRAProtein49 [LCABL_RS00800] or COBRAProtein50 [LCABL_RS11455] | -
phosphoketolase | Phosphate + D-Xylulose 5-phosphate <=> Acetyl phosphate + Glyceraldehyde 3-phosphate + H2O | cytoplasm | - | COBRAProtein675 [LCABL_RS00840] and COBRAProtein676 [LCABL_RS14315] | -
fumarase | Fumarate + H2O <=> L-Malate | cytoplasm | 4.2.1.2 | COBRAProtein224 [LCABL_RS12605] | -
malolactic enzyme | H+ + L-Malate => CO2 + L-Lactate | cytoplasm | 4.1.1.101 | COBRAProtein351 [LCABL_RS03970] | -
malic enzyme (NAD) | L-Malate + NAD+ => CO2 + NADH + Pyruvate | cytoplasm | - | COBRAProtein674 [LCABL_RS14995] | -
glucose 6-phosphate dehydrogenase | D-Glucose 6-phosphate + NADP+ <=> 6-phospho-D-glucono-1,5-lactone + H+ + NADPH | cytoplasm | 1.1.1.49 | COBRAProtein231 [LCABL_RS04140] | -
6-phosphogluconolactonase | 6-phospho-D-glucono-1,5-lactone + H2O => 6-Phospho-D-gluconate + H+ | cytoplasm | 3.1.1.31 | COBRAProtein421 [LCABL_RS05035] | -
phosphogluconate dehydrogenase | 6-Phospho-D-gluconate + NADP+ => CO2 + NADPH + D-Ribulose 5-phosphate | cytoplasm | 1.1.1.44 | COBRAProtein300 [LCABL_RS09275] or COBRAProtein299 [LCABL_RS01135] | -
ribulose 5-phosphate 3-epimerase | D-Ribulose 5-phosphate <=> D-Xylulose 5-phosphate | cytoplasm | 5.1.3.1 | COBRAProtein484 [LCABL_RS08965] or COBRAProtein485 [LCABL_RS14280] | -
beta-D-Glucose-6-phosphate:NADP+ 1-oxoreductase | beta-D-glucose 6-phosphate + NADP+ <=> 6-phospho-D-glucono-1,5-lactone + H+ + NADPH | cytoplasm | 1.1.1.49 | COBRAProtein231 [LCABL_RS04140] | -
succinate dehydrogenase (menaquinone 7) | Fumarate + Menaquinol 7 => Menaquinone 7 + Succinate | cytoplasm | - | COBRAProtein642 [LCABL_RS01700] | -
phosphoketolase | D-Fructose 6-phosphate + Phosphate => Acetyl phosphate + D-Erythrose 4-phosphate + H2O | cytoplasm | - | COBRAProtein675 [LCABL_RS00840] | -

Genes: COBRAProtein49, COBRAProtein50, COBRAProtein224, COBRAProtein231, COBRAProtein300, COBRAProtein299, COBRAProtein351, COBRAProtein421, COBRAProtein484, COBRAProtein485, COBRAProtein642, COBRAProtein674, COBRAProtein675, COBRAProtein676